ACO2 mutation
KEGG variant 50v1, Homo sapiens
Type: Loss of function
Gene: ACO2  aconitate hydratase, mitochondrial precursor

## Variations
* mutations; OmimVar: 100850

## Networks
* Citrate cycle and pyruvate metabolism (nt06031)

## Diseases
* Infantile cerebellar-retinal degeneration (H02113)

## References
* Metodiev MD et al. Mutations in the tricarboxylic acid cycle enzyme, aconitase 2, cause either isolated or syndromic optic neuropathy with encephalopathy and cerebellar atrophy. J Med Genet 51:834-8 (2014) doi:10.1136/jmedgenet-2014-102532
